# VDR (vitamin D receptor) (part 1 of 2)

Organism: Homo sapiens
Source: CollecTRI2
Regulator class: DNA-binding transcription factor
Content: signed links from curated resources and from text mining of abstracts (ExTRI2); counts in brackets are statements of an increase or a decrease

Activated targets (261):
- GNRH1: ExTRI2; PMID 16403216
- MAOA: ExTRI2; PMID 27450565
- PLEC: ExTRI2 (4 up, 0 down); PMID 31561249
- CLDN12: ExTRI2; PMID 30409076
- CYP2C19: ExTRI2; PMID 19702536
- KL: ExTRI2, GEREDB (13 up, 1 down); PMID 20227497, 20798257, 21932165, 21982773, 26827953, 24247665, 22492635, 35928745 and 6 more
- TREM1: ExTRI2; PMID 30723587
- KRT31: ExTRI2; PMID 24239508
- OC90: ExTRI2; PMID 34165161
- PRL (prolactin): ExTRI2, TRRUST (8 up, 1 down); PMID 10406465, 21592821, 17467982, 11073980
- CEBPB: ExTRI2 (3 up, 1 down); PMID 16467308, 29966306, 16046262, 14729647, 22751936
- NRIP1: ExTRI2; PMID 24975273
- NOS3: ExTRI2 (5 up, 1 down); PMID 26131079, 25336523, 36496061, 36538589, 21691084
- REG3A (regenerating family member 3 alpha): ExTRI2; PMID 28774595
- TNFSF11: ExTRI2, CytReg, GEREDB, NTNU Curated (17 up, 6 down); PMID 12858342, 15601870, 20227497, 24616223, 21465526, 22040820, 33147653, 17099775 and 17 more
- LORICRIN: GOA; PMID 17082781
- PIK3R1: ExTRI2; PMID 17879954
- POMC: ExTRI2; PMID 27217488
- SULT2B1: ExTRI2; PMID 23579488
- FOXP3: ExTRI2, TRRUST (2 up, 0 down); PMID 22529297, 32513132
- CYP3A4: ExTRI2, HTRI, TRRUST, SIGNOR, DoRothEA_A (50 up, 0 down); PMID 19712670, 11723248, 12147248, 11991950, 15205382, 15358113, 18400206, 22939842 and 32 more
- S100A3 (S100 calcium binding protein A3): ExTRI2; PMID 24239508
- PLD1: ExTRI2, HTRI, TRRUST, GEREDB, NTNU Curated, DoRothEA_A (2 up, 0 down); PMID 17433303
- MAP2: ExTRI2; PMID 29467625
- S100A12: ExTRI2; PMID 29362665
- CLDN2 (claudin 2): ExTRI2 (6 up, 4 down); PMID 33690841, 26212084, 30289450, 30409076, 26606857, 28212604
- MYOG: ExTRI2; PMID 24924628
- KDR: ExTRI2; PMID 24316428
- COL1A1: ExTRI2, IntAct (2 up, 1 down); PMID 27728806, 36723926, 27351590, 32565249
- CYP2B6: ExTRI2; PMID 11991950
- SLC18A2: ExTRI2; PMID 27450565
- THBD: ExTRI2 (5 up, 0 down); PMID 9626998, 17715259, 17159355, 29668990, 23093607, 24975273, 9639512
- CLDN10: ExTRI2; PMID 36334333, 30409076
- SLC46A1: ExTRI2, GEREDB (3 up, 0 down); PMID 19666701, 24190584
- CACNA1D: ExTRI2; PMID 20147525
- CA9: ExTRI2; PMID 28027912
- BHLHE40: ExTRI2, TRRUST, DoRothEA_A; PMID 23220548
- NOD2: ExTRI2; PMID 27779898, 19948723, 26369615
- MAPK14: ExTRI2; PMID 25316911
- CUBN: ExTRI2; PMID 29186386, 26348637
- ALOX5: ExTRI2, HTRI (5 up, 0 down); PMID 19837082, 16750418, 17500032, 25402609, 26329759
- SLC15A1: ExTRI2; PMID 21341280
- MFN2: ExTRI2; PMID 35726330
- ITGB4: ExTRI2 (2 up, 0 down); PMID 31561249
- PTEN (phosphatase and tensin homolog): ExTRI2, GEREDB (3 up, 0 down); PMID 20089040
- CETN1: ExTRI2; PMID 16563471
- HLA-DRB4 (major histocompatibility complex, class II, DR beta 4): ExTRI2; PMID 18602086
- CDKN1B: ExTRI2, HTRI, TRRUST, DoRothEA_A (9 up, 0 down); PMID 15064717, 16518840, 25721671
- TPH2: ExTRI2; PMID 34054418
- ASAP2 (ArfGAP with SH3 domain, ankyrin repeat and PH domain 2): ExTRI2, TRRUST, DoRothEA_A; PMID 23999061, 36432619
- CALB1 (calbindin 1): ExTRI2, TRRUST, DoRothEA_A (3 up, 0 down); PMID 1317496, 18287084, 8047145, 7782928
- CDX1: ExTRI2; PMID 37777163
- GADD45A: ExTRI2, NTNU Curated; PMID 23087083, 15225780, 16483768, 15300237, 14506229
- LEP: ExTRI2 (4 up, 0 down); PMID 23160964, 26071405, 19176352, 18845643
- CYP11A1: ExTRI2 (4 up, 0 down); PMID 37747642, 31001917, 26750596, 22761456
- PADI1: ExTRI2; PMID 24239508
- DEFB4A: ExTRI2, GEREDB (4 up, 0 down); PMID 18373608, 26369615, 29865262, 35057465, 19503839
- ERBB2: ExTRI2, TRRUST, GEREDB (3 up, 0 down); PMID 10765127, 11506951, 15333467, 11392075
- GSN: ExTRI2; PMID 28377587
- OGN: ExTRI2; PMID 24924628
- AXIN1: ExTRI2 (3 up, 0 down); PMID 27601169
- XPC: ExTRI2 (2 up, 0 down); PMID 36877866
- HDAC3: GEREDB; PMID 17367745
- SMAD1: ExTRI2; PMID 28370465
- PGP: ExTRI2 (8 up, 1 down); PMID 33198348, 25319098, 23035695, 21421739, 24849345, 34219248, 21341280
- CDKN1A: ExTRI2, TRRUST, NTNU Curated, DoRothEA_A (27 up, 5 down); PMID 23087083, 16434701, 17680631, 21088000, 11743608, 20153625, 11270487, 11322770 and 28 more
- ABCB4: ExTRI2 (7 up, 0 down); PMID 23035695, 25319098, 21421739
- TJP1: ExTRI2 (4 up, 1 down); PMID 35305348, 25061117, 36462760, 30409076, 31484613, 26675943
- SLC10A2: ExTRI2; PMID 16481392
- RSPO2: ExTRI2; PMID 38233267
- MYCT1: ExTRI2; PMID 37664593
- SERPINB1: ExTRI2; PMID 23201171
- PTH1R: ExTRI2 (2 up, 0 down); PMID 35928745, 9792954
- ELOVL6: ExTRI2; PMID 23839497
- MRC2: ExTRI2; PMID 30641101
- CYP1A1: ExTRI2, TRRUST (3 up, 0 down); PMID 22837390, 31691738
- HLA-DRB1: ExTRI2, TRRUST, SIGNOR (2 up, 0 down); PMID 19956544, 22848563
- ADAM23: ExTRI2; PMID 18602086
- S100G: ExTRI2, GEREDB (10 up, 4 down); PMID 12520535, 11687634, 15866228, 11743608, 22137721, 9492012, 16207822, 11500311 and 12 more
- ANGPTL8: ExTRI2 (2 up, 0 down); PMID 30248338
- VEGFA: ExTRI2, NTNU Curated (6 up, 0 down); PMID 18834982, 24316428, 23681781, 37062469, 31396585
- MN1: ExTRI2; PMID 19386590
- SOD2: ExTRI2; PMID 33305416, 37630755
- SOD1: ExTRI2; PMID 24316428
- COMT: ExTRI2; PMID 27450565
- SLC13A1: ExTRI2; PMID 15165995
- PCNA: ExTRI2; PMID 36908130
- CASR: ExTRI2 (5 up, 0 down); PMID 34612843, 19692484, 32517664, 10971456
- SIRT1: ExTRI2 (8 up, 2 down); PMID 33110391, 38004107, 37200907, 35132380, 36632467, 28069388, 34546851, 36707138
- TMPRSS2: ExTRI2, GEREDB (3 up, 0 down); PMID 20147525
- MAP1LC3B: ExTRI2; PMID 32170938
- CLU: ExTRI2; PMID 19426536
- PDLIM2: ExTRI2; PMID 23584482
- ABCC4: ExTRI2 (2 up, 0 down); PMID 23240054, 21341280
- CAMP: ExTRI2, TRRUST, DoRothEA_A (25 up, 3 down); PMID 15985530, 25458314, 25078430, 26369615, 37549780, 26558193, 22841393, 22695798 and 22 more
- DPT: ExTRI2, GEREDB (3 up, 0 down); PMID 17547532, 19916908
- PTPN6: ExTRI2; PMID 32917126
- DTNA: ExTRI2 (4 up, 0 down); PMID 31940280
- APOL1: ExTRI2 (2 up, 1 down); PMID 29357419, 32316697, 30201495
- BGLAP: ExTRI2, TRRUST, TFactS, GOA, GEREDB, NTNU Curated, DoRothEA_A (52 up, 2 down); PMID 20227497, 11278818, 1353882, 1664043, 21964930, 15225783, 15456860, 12697832 and 87 more
- BCL2: ExTRI2; PMID 26131079, 36908130
- BDNF: ExTRI2; PMID 32882254
- ATM: ExTRI2 (2 up, 0 down); PMID 22207345
- TSLP: ExTRI2, GEREDB (4 up, 1 down); PMID 16880407, 32060507, 28115699, 26531761, 28126203
- PIK3CA: ExTRI2; PMID 17879954
- LRP5: ExTRI2, GEREDB (3 up, 0 down); PMID 20227497, 17229572, 16613987, 17293108, 33553988
- SIRT3: ExTRI2 (3 up, 0 down); PMID 38004107, 33981701, 34757179
- ABCC2: ExTRI2; PMID 21341280
- CDK4: ExTRI2; PMID 24269839
- TBX21: ExTRI2; PMID 18364394
- ATG3 (autophagy related 3): ExTRI2; PMID 34376476
- TCF7L2: ExTRI2; PMID 19924301
- RAD50: ExTRI2; PMID 22207345
- NFKBIA: ExTRI2, GEREDB (3 up, 3 down); PMID 19931640, 20371119, 23681781, 23240054, 16507601, 17298882, 19543524
- AGER: ExTRI2 (4 up, 0 down); PMID 29362665
- ABCB1: ExTRI2, GEREDB (11 up, 0 down); PMID 18602086, 19460946, 26366751, 21382175, 21477267, 33198348, 36736464, 20855224
- PLCG1: ExTRI2, GEREDB (3 up, 0 down); PMID 20208539, 12520529
- YAP1: ExTRI2 (2 up, 0 down); PMID 34156701, 30733421
- CCND3: ExTRI2; PMID 25721671
- LPL: ExTRI2; PMID 30905785, 27932380, 21701827
- FBP1: ExTRI2; PMID 37908738
- GC: ExTRI2; PMID 38164156
- IVL (involucrin): ExTRI2, GEREDB (4 up, 0 down); PMID 17662274, 20020487, 18368131, 12445200
- ENPP1: ExTRI2; PMID 33553988
- CAMK2A: ExTRI2; PMID 38201216
- PRKAA1: ExTRI2; PMID 31454158
- SPP1: ExTRI2, TFactS, GEREDB, NTNU Curated (24 up, 4 down); PMID 16195230, 20713445, 20227497, 23644099, 11743608, 24468523, 22393163, 17715259 and 41 more
- WT1 (WT1 transcription factor): ExTRI2 (2 up, 0 down); PMID 29748075, 30292449
- IGF1R: ExTRI2; PMID 19500727
- FGF21: ExTRI2; PMID 27245430
- DGAT2: ExTRI2; PMID 27245430
- MYOD1: ExTRI2; PMID 15775165, 24924628
- CYP3A7: ExTRI2, TRRUST, NTNU Curated (2 up, 0 down); PMID 15358113
- IL13: ExTRI2; PMID 21948983
- LCE3D: ExTRI2; PMID 29401702
- CXCL10: ExTRI2; PMID 23690671, 24204948
- MDM2: ExTRI2; PMID 23149414
- CSF1 (colony stimulating factor 1): ExTRI2 (2 up, 0 down); PMID 27526034
- IMMT: ExTRI2 (3 up, 0 down); PMID 38172593
- SULT2A1: ExTRI2 (7 up, 0 down); PMID 16399349, 14978251, 17123747, 16357103, 34884710
- STAT3: ExTRI2; PMID 30468500, 28122601
- JUN: ExTRI2; PMID 9614072
- ANK1: ExTRI2; PMID 33553988
- TRPV5: ExTRI2 (4 up, 1 down); PMID 29659618, 20553254, 29476878, 18287084, 11741335, 15225796, 12520535
- BRCA1: ExTRI2, GEREDB (2 up, 0 down); PMID 11042697
- SOD3 (superoxide dismutase 3): ExTRI2; PMID 33770509
- BTF3P11: ExTRI2; PMID 20227497, 12968638
- OCLN: ExTRI2 (3 up, 0 down); PMID 37046128, 25061117, 30409076
- SLC34A1: ExTRI2 (7 up, 1 down); PMID 23652552, 9603973, 9210418, 14996670, 21057807, 33553988, 15998839, 15643054
- PPARD (peroxisome proliferator activated receptor delta): ExTRI2, GEREDB (4 up, 0 down); PMID 15890193, 19667161
- PYY: ExTRI2 (5 up, 0 down); PMID 22962257, 23899497
- TP73: ExTRI2; PMID 30972950
- TRPV6: ExTRI2, TRRUST, GEREDB, NTNU Curated, DoRothEA_A (9 up, 5 down); PMID 17293108, 20227497, 22563729, 16574738, 17556365, 37549780, 20153625, 19254681 and 20 more
- LCE3E: ExTRI2; PMID 29401702
- NRP2: ExTRI2; PMID 37600714
- DCTN6: ExTRI2 (6 up, 3 down); PMID 31823770, 11270487, 12234290, 16109139, 12771291
- CD1D: ExTRI2; PMID 28003380
- BACE1: ExTRI2 (2 up, 0 down); PMID 8709321, 34959925
- HSD3B1: ExTRI2 (2 up, 0 down); PMID 35254654
- TRAK1: ExTRI2; PMID 24975273
- TCF4 (transcription factor 4): ExTRI2 (3 up, 0 down); PMID 19924301
- CD274: ExTRI2 (3 up, 0 down); PMID 37444542, 38022677, 29061851
- EGR1 (early growth response 1): ExTRI2; PMID 30815865
- ACR: ExTRI2; PMID 19948036
- ALPL: ExTRI2 (2 up, 0 down); PMID 23197867, 33553988
- BHMT: ExTRI2; PMID 30267995
- HRH1: ExTRI2, GEREDB (3 up, 0 down); PMID 17547532
- NPPB: ExTRI2; PMID 36497006
- FLG (filaggrin): ExTRI2, GOA (2 up, 0 down); PMID 17082781, 17223341
- DRD2: ExTRI2; PMID 27450565
- FGF23: ExTRI2, GEREDB (29 up, 6 down); PMID 17099775, 20227497, 20798257, 21932165, 28177161, 16597685, 26827953, 17293108 and 23 more
- NPR1: ExTRI2, NTNU Curated (2 up, 0 down); PMID 17440494, 17653231
- E2F1: ExTRI2; PMID 28811844
- MIR99B: ExTRI2; PMID 31287793
- CLDN1: ExTRI2; PMID 36462760
- STAT4 (signal transducer and activator of transcription 4): ExTRI2; PMID 11956247
- ESR2: ExTRI2; PMID 23850520
- HPSE: ExTRI2; PMID 26202309, 33671780
- INS (insulin): ExTRI2; PMID 9568705, 31959263, 11454514, 24699387, 28918929
- CCR10: ExTRI2, GEREDB (2 up, 0 down); PMID 18292499
- LCE3A: ExTRI2; PMID 29401702
- GJA1: ExTRI2; PMID 8681462
- CCL2: ExTRI2, GEREDB (3 up, 3 down); PMID 11730564, 32376549, 27122781, 8823440, 23132743, 32663289
- TLR10: ExTRI2, TRRUST; PMID 24373795
- NFE2L2: ExTRI2 (5 up, 0 down); PMID 30907059, 37894993, 36990164, 36402439, 33946068, 35093024
- SLC19A1: ExTRI2, GOA (5 up, 0 down); PMID 28885847, 32543769, 31405972
- ECE1: ExTRI2; PMID 25336523
- APPBP2: ExTRI2; PMID 36688461
- IL34: ExTRI2 (3 up, 0 down); PMID 22670054, 28816551
- MEG3: ExTRI2 (2 up, 0 down); PMID 29628342, 32219064
- PHB1: ExTRI2, TRRUST; PMID 16849588, 17207617, 22537547
- MXRA5: ExTRI2; PMID 27599751
- CST5: ExTRI2, TRRUST (3 up, 0 down); PMID 19662683, 26158294
- SLC8A1: ExTRI2 (2 up, 0 down); PMID 34612843, 25817876, 20553254
- TH: ExTRI2 (2 up, 0 down); PMID 27450565, 26210580
- CDH1: ExTRI2, TRRUST, GEREDB, NTNU Curated, DoRothEA_A (17 up, 1 down); PMID 22213313, 16804902, 34732414, 21514270, 31450894, 35099410, 23341935, 23696511 and 5 more
- MIR26A1 (microRNA 26a-1): ExTRI2 (3 up, 0 down); PMID 31907356
- IKZF2: ExTRI2; PMID 30267995
- ATP2B1: ExTRI2 (2 up, 0 down); PMID 20553254
- TNFRSF11B: ExTRI2, GEREDB; PMID 20227497, 31859389, 16995817
- SLC30A10: ExTRI2 (5 up, 0 down); PMID 27107558, 32690612
- KDM6B: ExTRI2 (2 up, 0 down); PMID 21890490, 28423536
- MPO: ExTRI2; PMID 29362665
- MIR98: ExTRI2, NTNU Curated (2 up, 0 down); PMID 23188821
- CYP24A1: ExTRI2, HTRI, TRRUST, TFactS, IntAct, SIGNOR, NTNU Curated, DoRothEA_A (117 up, 21 down); PMID 17368189, 23463632, 9687155, 19244278, 19429444, 21763285, 27728806, 15601867 and 160 more
- RB1: ExTRI2; PMID 14729647
- NPNT: ExTRI2; PMID 27642554
- NOX3: ExTRI2; PMID 34165161
- SULT1C4: ExTRI2 (2 up, 0 down); PMID 27130351, 24335393, 29858374
- SRC: ExTRI2 (3 up, 0 down); PMID 23470620, 24291576, 11960624
- DICER1: ExTRI2; PMID 26111345
- HMOX1: ExTRI2; PMID 33305416
- PODXL: ExTRI2, TRRUST, DoRothEA_A (2 up, 0 down); PMID 23548800
- HOXA10: ExTRI2, TRRUST, DoRothEA_A (3 up, 0 down); PMID 15905361, 35550944, 9528762, 15219879
- CYP2C9: ExTRI2; PMID 11991950
- ABCC3: ExTRI2, NTNU Curated (4 up, 0 down); PMID 15824121, 30419252
- CD40: ExTRI2; PMID 28662432, 26343449
- APRT: ExTRI2; PMID 35057465
- DUSP10: ExTRI2 (3 up, 0 down); PMID 16618780, 24975273
- NEFH: ExTRI2; PMID 29467625
- WNT10B (Wnt family member 10B): ExTRI2; PMID 23197867
- SLC34A2: ExTRI2 (3 up, 1 down); PMID 22948213, 15643054, 21057807, 23652552, 14996670
- SLCO1A2: ExTRI2 (3 up, 0 down); PMID 22474172
- KRT1: ExTRI2, GOA (2 up, 0 down); PMID 17082781, 17223341, 10830288
- IGFBP1 (insulin like growth factor binding protein 1): ExTRI2; PMID 20711952
- DSC2: ExTRI2; PMID 31561249
- TLR2: ExTRI2; PMID 17290304
- ANGPTL3: ExTRI2; PMID 32510837
- TNFRSF25: ExTRI2; PMID 10698207, 11980721, 15205382, 9602865, 15225774
- MIMS1: ExTRI2; PMID 31980842
- CASC15: ExTRI2 (2 up, 0 down); PMID 29966657
- ATG16L1: ExTRI2 (5 up, 1 down); PMID 26046242, 26218741, 25080448, 35469547, 32520399, 31361973, 28058015, 28145056 and 1 more
- NGF: ExTRI2 (4 up, 0 down); PMID 8977379, 21408608, 16313302, 11146120
- BMI1: ExTRI2 (2 up, 0 down); PMID 31725940, 36707138
- NCOR1: TRRUST; PMID 23098689
- TGFB2: ExTRI2, CytReg (3 up, 0 down); PMID 10052935, 11743608, 23197867
- FGF19: ExTRI2 (3 up, 0 down); PMID 24688219
- SLC9A8: ExTRI2; PMID 38004229
- SLC7A5: ExTRI2 (2 up, 0 down); PMID 35301401
- SLC20A2: ExTRI2 (4 up, 1 down); PMID 35574655, 27184385, 21057807
- CRP: ExTRI2; PMID 27596547, 32804682, 7473790, 34959633, 22497530
- IL10: ExTRI2, HTRI, TRRUST, CytReg, DoRothEA_A (8 up, 6 down); PMID 20691220, 28749078, 35626713, 18651709, 20194632, 20236616, 31763486, 19095793 and 2 more
- BCL2L11: ExTRI2; PMID 26254608, 28765039
- LRP2: ExTRI2; PMID 26348637
- RHOA: ExTRI2; PMID 28843271
- PDCD1LG2: ExTRI2; PMID 29061851
- KSR1: ExTRI2; PMID 16732322
- CXCL12: ExTRI2; PMID 25015343
- NPHS1 (NPHS1 adhesion molecule, nephrin): ExTRI2, GEREDB (7 up, 1 down); PMID 19474283, 33294462, 29748075, 17928826, 21803771, 20237236
- CD14: ExTRI2, TRRUST, GEREDB (5 up, 0 down); PMID 16402404, 17290304, 25458314
- TNFRSF21: TRRUST; PMID 12520529
- DDX5: ExTRI2; PMID 26314252
- MIRLET7A2: ExTRI2 (2 up, 0 down); PMID 23566834
- TPT1: ExTRI2, TRRUST, GEREDB (3 up, 0 down); PMID 19815065
- CXCL1 (C-X-C motif chemokine ligand 1): ExTRI2, CytReg; PMID 24250750
- CYP3A5: ExTRI2, TRRUST (2 up, 0 down); PMID 22939842, 24242708, 31867158, 30552932
- NLRC4: ExTRI2 (2 up, 0 down); PMID 35833522
- FBXO32: ExTRI2; PMID 35082348
- SLC26A3: ExTRI2 (3 up, 0 down); PMID 36462760
- KLRB1: ExTRI2; PMID 18364394
- CCNC: ExTRI2; PMID 15863722, 17234401, 16886674

Repressed targets (239):
- ITGA11: ExTRI2; PMID 37604222
- TIMD4: ExTRI2; PMID 28160341
- CPT2: ExTRI2; PMID 31669589
- GSDMD: ExTRI2 (0 up, 2 down); PMID 33259938
- AGT: ExTRI2, GEREDB (0 up, 11 down); PMID 19008907, 26707134, 19193728, 28069388, 25212605, 15225806
- SCIN: ExTRI2; PMID 24641763
- DCN (decorin): ExTRI2, NTNU Curated (0 up, 2 down); PMID 11406617
- GPX4: ExTRI2 (1 up, 1 down); PMID 31996668
- IL15 (interleukin 15): ExTRI2; PMID 25520983
- SNAI1: ExTRI2; PMID 23341935
- GZMA: ExTRI2, GEREDB; PMID 19014932
- PIN1: ExTRI2 (0 up, 4 down); PMID 29849865, 37422508
- NEUROG2: ExTRI2; PMID 27450565
- HIF1A: ExTRI2 (0 up, 5 down); PMID 34956480, 33759562, 37062469, 31287590
- CLDN5: ExTRI2 (2 up, 1 down); PMID 35338345
- IL1B: ExTRI2 (2 up, 7 down); PMID 31381163, 30813930, 31866999, 35833522, 17397543, 30273386, 34887675, 34872043 and 1 more
- PTCH1: ExTRI2; PMID 21814234
- APOA1: ExTRI2, NTNU Curated (1 up, 6 down); PMID 18082637, 16236546, 21062631, 19429425, 22118750
- DNM3OS: ExTRI2; PMID 27693451
- PRRT2: ExTRI2; PMID 7759571
- CLEC7A: ExTRI2 (0 up, 2 down); PMID 27755569
- BMP7: ExTRI2, NTNU Curated (1 up, 1 down); PMID 21842277
- TGFB1: ExTRI2 (2 up, 5 down); PMID 20504837, 34147475, 33942213, 33107588, 30465855, 8823440, 31763486, 17129633
- KCNH1: ExTRI2 (0 up, 3 down); PMID 20682996, 19932096, 25495694
- DDIT3: ExTRI2; PMID 25365634
- TIMP1: ExTRI2 (0 up, 2 down); PMID 17275288, 37604222
- IL22: ExTRI2 (0 up, 3 down); PMID 34408754, 25809484, 25315967
- UCP3: ExTRI2 (1 up, 2 down); PMID 27473111, 19176352, 31669589
- FGF8: ExTRI2, GEREDB (0 up, 2 down); PMID 16508948
- PDCD1: ExTRI2; PMID 35318258
- SMAD3: ExTRI2 (2 up, 4 down); PMID 35523114, 25809484, 36161391, 34147475
- FOS: ExTRI2 (1 up, 2 down); PMID 22108803, 18832438, 24844966, 37330071, 8552086, 16424941
- HK1: ExTRI2; PMID 36909229
- DDIT4: ExTRI2, TRRUST, NTNU Curated, DoRothEA_A (1 up, 3 down); PMID 21123297, 27898044, 37880985, 30372793
- CERK: ExTRI2; PMID 22579669
- EZR (ezrin): ExTRI2 (0 up, 3 down); PMID 26606857
- FOXM1: ExTRI2 (0 up, 2 down); PMID 25501129
- PTGS2: ExTRI2 (2 up, 7 down); PMID 24619416, 22001128, 28780891, 33072916, 32909857, 20386089, 31961707
- FOXO1: ExTRI2 (1 up, 8 down); PMID 36581217, 36227295, 26462119, 31261027, 32299030
- SELL: ExTRI2; PMID 24502291
- MIR145: ExTRI2 (0 up, 2 down); PMID 37381989
- KLF5: ExTRI2; PMID 27856242
- GSK3B (glycogen synthase kinase 3 beta): ExTRI2 (0 up, 2 down); PMID 34852178, 34953963
- MIR27A: ExTRI2 (2 up, 1 down); PMID 31942011
- MYC: ExTRI2, GEREDB (0 up, 5 down); PMID 11741312, 36567009, 20493879, 20147525, 22108803, 24202443, 25416412
- IL12B: ExTRI2, TRRUST, CytReg, DoRothEA_A (2 up, 4 down); PMID 21310195, 9421488, 20236616, 17274004
- MXD1: ExTRI2; PMID 24939836, 23112173
- PPARA: ExTRI2; PMID 14637167
- TNFSF4: ExTRI2, NTNU Curated (0 up, 2 down); PMID 23439304
- GLI1: ExTRI2 (0 up, 4 down); PMID 23026511, 24239508, 21814234
- MYLK3: ExTRI2; PMID 26287999
- S100A9: ExTRI2; PMID 20227497
- CDKN2C: ExTRI2; PMID 17999998
- CD9: ExTRI2; PMID 31988071
- IL17A: ExTRI2, NTNU Curated (0 up, 5 down); PMID 21746882, 25809484, 29312493, 21697289, 31887550
- RUNX2: ExTRI2 (3 up, 3 down); PMID 25823394, 24468523, 11900492, 24891508, 17293108, 16901655, 31631405, 33553988
- GH1: ExTRI2, GEREDB, NTNU Curated (2 up, 1 down); PMID 9647787, 23770368, 11890700, 21458526, 8913867
- SKP2: ExTRI2, TRRUST (0 up, 4 down); PMID 16883603, 31823770
- KRT19: ExTRI2; PMID 24641763
- POU1F1: ExTRI2, NTNU Curated (0 up, 3 down); PMID 16322098, 10677278, 12210766
- HSP90AB1: ExTRI2, GEREDB (0 up, 2 down); PMID 12903442
- IGHE: ExTRI2; PMID 20926124, 21121929
- MUC1: ExTRI2; PMID 37071246
- CD74 (CD74 molecule): ExTRI2; PMID 20504837
- LITAF: ExTRI2; PMID 15593122
- KCNMA1: ExTRI2 (0 up, 5 down); PMID 27973439, 31527359
- IREB2: ExTRI2; PMID 34953963
- LEF1: ExTRI2 (2 up, 1 down); PMID 37046222
- CD44: ExTRI2, NTNU Curated (0 up, 4 down); PMID 21115634, 34450383, 24502291
